Reaction class: C5a-C8y:O5a+*-*+N4y:C8y+N1a-C8y+N2a; N1a-N2a:*-*:C5a-C8y; N1b-N4y:*-C8y:C1y+C2b-C1y+C8x
KEGG reaction class RC01055 (atom-type changes at the reaction centre, the different atoms and the matched atoms)

[Substrate-product pairs]
  Phosphoribosyl-AMP / 5-(5-Phospho-D-ribosylaminoformimino)-1-(5-phosphoribosyl)-imidazole-4-carboxamide

[Reactions]
  Phosphoribosyl-AMP + H2O <=> 5-(5-Phospho-D-ribosylaminoformimino)-1-(5-phosphoribosyl)-imidazole-4-carboxamide (R04037)

[Pathways]
  Histidine metabolism (rn00340)
  Metabolic pathways (rn01100)
  Biosynthesis of secondary metabolites (rn01110)
  Biosynthesis of amino acids (rn01230)

[Orthologs]
  phosphoribosyl-AMP cyclohydrolase [EC:3.5.4.19] (K01496)
  phosphoribosyl-AMP cyclohydrolase / phosphoribosyl-ATP pyrophosphohydrolase [EC:3.5.4.19 3.6.1.31] (K11755)
  phosphoribosyl-ATP pyrophosphohydrolase / phosphoribosyl-AMP cyclohydrolase / histidinol dehydrogenase [EC:3.6.1.31 3.5.4.19 1.1.1.23] (K14152)
